Transcription factor: RFX2 (regulatory factor X2)
Organism: Homo sapiens
Source: CollecTRI
Content: signed transcription factor to target gene interactions collected from curated and text-mined resources

Activated targets (1):
- H1-6 (H1.6 linker histone, cluster member): ExTRI, NTNU curated; PMID 14743396, 15229132, 15526285, 16676351, 18247329

Targets with no sign in the literature, counted as activated by default (5):
- ALAS2 (5'-aminolevulinate synthase 2): ExTRI; PMID 15526285
- GSK3B (glycogen synthase kinase 3 beta): ExTRI; PMID 23647222
- FGF1 (fibroblast growth factor 1): ExTRI, TRRUST; PMID 22415835, 23647222
- RFX2 (regulatory factor X2): ExTRI; PMID 15229132
- IL5RA (interleukin 5 receptor subunit alpha): GEREDB, TRRUST; PMID 10330134, 10706293
